KCNK15 (Homo sapiens): relations recorded in Comparative Toxicogenomics Database
Gene-to-gene relations here were derived automatically, often by joining two papers through a shared chemical. They need not mean that one gene acts on the other.

KCNK15 has its expression controlled by TGFB1 [PMID 30165855].
KCNK15 is affected by 17beta-estradiol [PMID 23019147, 30165855, 36828454]; Arsenic [PMID 25304211]; Delta(9)-tetrahydrocannabinol [PMID 29691375]; S-(1,2-dichlorovinyl)-L-cysteine [PMID 35811015]; benzo[a]pyrene [PMID 27901495]; bisphenol A [PMID 27685785]; genistein [PMID 23019147]; lipopolysaccharide [PMID 35811015]; oxaliplatin [PMID 17762391]; sulforaphane [PMID 31838189]; triclosan [PMID 30510588]; valproic acid [PMID 29154799]; zearalenone [PMID 36828454].